ComA regulon
Bacillus subtilis subsp. subtilis str. 168, RegPrecise 3

Biological process: Competence
Effector: ComP, sensor histidine kinase (ComX)
Regulator family: LuxR
Regulator locus tag: BSU31680
Regulog: ComA - Bacillales
Regulator type: Transcription factor
Regulation mode: activator
Size: 13 genes in 7 operons
Method: comparative genomics reconstruction; positions are relative to the first gene's start codon

Regulated operons:
- pel. Site: TTGCAGAATGCCGCAA-(16)-TTTCGG at -124 (score 8). Genes: pel (BSU07560): Pectate lyase precursor (EC 4.2.2.2).
- rapF-phrF. Site: ATGCGGTGTAACGAAA-(7)-TTGCGG at -106 (score 8.4). Genes: rapF (BSU37460): Response regulator aspartate phosphatase; phrF (BSU37470): Secreted regulator of the activity of phosphatase RapF.
- rapA-phrA. Site: TTGCGGTTAGCCGAAA-(8)-TTGCGG at -106 (score 8.1). Genes: rapA (BSU12430): Response regulator aspartate phosphatase; phrA (BSU12440): Secreted inhibitor of the activity of phosphatase RapA.
- rapC-phrC. Site: TTGCGTGCTCCCGAAA-(16)-TTTCGG at -104 (score 7.2). Genes: rapC (BSU03770): Response regulator aspartate phosphatase; phrC (BSU03780): Secreted regulator of the activity of phosphatase RapC and competence and sporulation stimulating factor (CSF).
- degQ. Site: TTGCGGTGTCACGCAG-(16)-TTTCGG at -145 (score 8.1). Genes: degQ (BSU31720): Degradation enzyme regulation protein DegQ.
- srfAC-srfAB-comS. Site: TTTCGGCATCCCGCAT-(17)-TTTCGG at -364 (score 9.5). Genes: srfAC (BSU03480): Surfactin synthetase subunit 1; srfAB (BSU03490): Surfactin synthetase subunit 2; comS (BSU03500): Competence protein S.
- rapE-phrE. Site: TTGCGGTCTCACCGAA-(8)-TTGCGG at -108 (score 7.9). Genes: rapE (BSU25830): Response regulator aspartate phosphatase; phrE (BSU25840): Regulator of the activity of phosphatase RapE.
